Reaction catalysed:
- geranylgeranyl diphosphate + L-cysteinyl-[protein] = S-geranylgeranyl-L-cysteinyl-[protein] + diphosphate
Rhea reactions: geranylgeranyl diphosphate + L-cysteinyl-[protein] = S-geranylgeranyl-L-cysteinyl-[protein] + diphosphate (RHEA:21240)
Cofactors recorded on its proteins: Mg(2+) (19), Zn(2+) (8)

Swiss-Prot proteins (19 in 11 organisms):
- Arabidopsis thaliana (Mouse-ear cress): FTA (Q9LX33), GGB (O80642)
- Bos taurus (Bovine): FNTA (P29702), PGGT1B (Q5EAD5)
- Candida albicans (Yeast): RAM2 (Q9Y765)
- Dictyostelium discoideum (Social amoeba): fntA (Q54RT9), pggt1b (Q55DA3)
- Homo sapiens (Human): FNTA (P49354), PGGT1B (P53609)
- Mus musculus (Mouse): Fnta (Q61239), Pggt1b (Q8BUY9)
- Pisum sativum (Garden pea) (Lathyrus oleraceus): FTA (O24304)
- Rattus norvegicus (Rat): Fnta (Q04631), Pggt1b (P53610)
- Saccharomyces cerevisiae (strain ATCC 204508 / S288c) (Baker's yeast): RAM2 (P29703), CDC43 (P18898)
- Schizosaccharomyces pombe (strain 972 / ATCC 24843) (Fission yeast): cwp1 (O60052), cwg2 (P32434)
- Solanum lycopersicum (Tomato) (Lycopersicon esculentum): FTA (P93227)

This is EC 2.5.1.59, protein geranylgeranyltransferase type I.
Other names: GGTaseI; GGTase-I; type I protein geranyl-geranyltransferase
Class: Transferases (EC 2.-.-.-) > Transferring alkyl or aryl groups, other than methyl groups (EC 2.5.-.-) > Transferring alkyl or aryl groups, other than methyl groups (EC 2.5.1.-)
Comments:
- This enzyme, along with EC 2.5.1.58 and EC 2.5.1.60, constitutes the protein prenyltransferase family of enzymes.
- Catalyzes the formation of a thioether linkage between the C-1 atom of the geranylgeranyl group and a cysteine residue fourth from the C-terminus of the protein.
- These protein acceptors have the C-terminal sequence CA(1)A(2)X, where the terminal residue, X, is preferably leucine; serine, methionine, alanine or glutamine makes the protein a substrate for EC 2.5.1.58.
- The enzymes are relaxed in specificity for A(1), but cannot act if A(2) is aromatic.
- Known targets of this enzyme include most gamma-subunits of heterotrimeric G proteins and Ras-related GTPases such as members of the Ras and Rac/Rho families.
- The Zn(2+) is required for peptide, but not for isoprenoid, substrate binding.
